Slc38a8, Mtor, Rheb mouse PMID:36735752
GO-CAM causal activity model. Organism: Mus musculus.

Activities:
1. activity of Slc38a8 [PMID 36735752]
   is causally upstream of or within aspartate metabolic process [PMID 36735752]

2. activity of Slc38a8 [PMID 36735752]
   is causally upstream of or within response to virus [PMID 36735752]

3. activity of Slc38a8 [PMID 36735752]
   is causally upstream of or within viral genome replication [PMID 36735752]

4. activity of Mtor [PMID 36735752]
   is causally upstream of or within response to virus [PMID 36735752]

5. activity of Rheb [PMID 36735752]
   is causally upstream of or within response to virus [PMID 36735752]

Gene products: Mtor, Rheb, Slc38a8